Reaction: Hydroxylamine + Glycyl-Tyrosyl-amide <-> Glycyl-Tyrosyl-hydroxamic acid + NH3 (SABIO-RK)

Rattus norvegicus: enzyme (EC 3.4.14.1).
  Hydroxylamine + Glycyl-Tyrosyl-amide => Glycyl-Tyrosyl-hydroxamic acid + NH3; rate law Michaelis-Menten; pH 6.8, 37 °C; concentration(Glycyl-Tyrosyl-amide) 0 to 0.05 M, concentration(Hydroxylamine) 0.4 M, Vmax 0.001527 mol s^-1 g^-1, Km(Glycyl-Tyrosyl-amide) 0.006 M